Organism: Pseudomonadaceae
Source: RegPrecise 3
Regulator type: Transcription factor
Genomes: Pseudomonas aeruginosa PAO1 (1 genes); Pseudomonas fluorescens Pf-5 (2 genes)
Most common sites: AAATGGTCTG-(13)-AATTGGTGGG-(6)-CAAGCCATTA, AAGTGGTCTG-(13)-AATTGGCCTG-(6)-TCCGCCACTC, AAGTGGTCTG-(13)-ATGTGGCTCG-(6)-TAGTCCATCC

Regulated gene orthologs, most conserved first:
- PF00583 (acetyltransferase, GNAT family): 2 of 2 genomes (PA4166, PFL_2438)
- PF03594 (Putative pyridoxine transport protein): 1 of 2 genomes (PFL_0755)

Regulog: PdxR - Pseudomonadaceae
Biological process: Pyridoxine/pyridoxal homeostasis
Regulator family: GntR/MocR
